unm_swuv18a (ZFIN:ZDB-GENE-150729-19)
GO-CAM causal activity model. Organism: Danio rerio.

Annotated activities:
- ZDB-GENE-150729-19 acts causally upstream of or within digestive tract development [mutant phenotype: PMID 25824031]
- ZDB-GENE-150729-19 acts causally upstream of or within liver development [mutant phenotype: PMID 25824031]